asperipin-2a biosynthetic gene cluster (FunBGCs FBGC00494)

Organism: Aspergillus flavus NRRL3357
Core enzymes: RiPP PP

Genes, in cluster order
- aprR (AFLA_007701; KAF7623983.1; 297 aa, +): short-chain dehydrogenase/reductase AprR
- aprT (AFLA_007702; KAF7623984.1; 502 aa, -): major facilitator superfamily transporter AprT
- aprY (AFLA_007703; KAF7623985.1; 334 aa, -): DUF3328 protein AprY
- aprA (AFLA_007704; KAF7623986.1; 220 aa, +): asperipin proprotein AprA

References: PMID 30516224, doi:10.1039/c8ob02824a